Decreased Sodium/Potassium ATPase activity leads to Heart failure
Adverse outcome pathway 539, AOP-Wiki. Short name: Decreased Na/K ATPase activity leads to Heart failure

Abstract:
Sodium is an abundant ion in blood plasma which requires active transport against its electrochemical gradient by sodium/potassium (Na/K) ATPase in order for uptake to occur in gills from the surrounding freshwater environment. Disruption of sodium/potassium ATPase activity leads to a decrease in sodium uptake, and decrease in sodium blood plasma concentrations, resulting in disruption of osmoregulation.
Osmoregulation is a process in which organisms control fluid volume and concentration of ions. Organisms use active transport and diffusion to regulate ion concentrations through intake rates, and through ion concentrations and reabsorption during excretion. When fluid volume decreases, or blood components such as red blood cells, white blood cells, and blood proteins increase, blood viscosity increases.
This adverse outcome pathway focuses on the consequences of disruption of osmoregulation through disruption of sodium concentrations. Increased blood viscosity causes increased cardiac stress due to increased resistance to flow through increased blood thickness and increased probability of aggregation of red blood cells and other blood components. Cardiac stress manifests in increased heart rate and blood pressure, as well as decreased stroke volume, increasing the probability of heart failure.

Events in order:
1. Molecular initiating event: Decreased Na/K ATPase activity [cellular level]
2. Key event: Decreased, Sodium uptake in gills [cellular level]
3. Key event: Decreased, Plasma sodium concentrations [tissue level]
4. Key event: Decreased, blood plasma volume [tissue level]
5. Key event: Increased, Blood viscosity [tissue level]
6. Key event: Increased, Cardiac stress [organ level]
7. Adverse outcome: Heart failure [organ level]

Causal links:
- Decreased Na/K ATPase activity leads to Decreased, Sodium uptake in gills (adjacent, evidence high)
- Decreased, Sodium uptake in gills leads to Decreased, Plasma sodium concentrations (adjacent, evidence high)
- Decreased, Plasma sodium concentrations leads to Decreased, blood plasma volume (adjacent, evidence high)
- Decreased, blood plasma volume leads to Increased, Blood viscosity (adjacent, evidence moderate)
- Increased, Blood viscosity leads to Increased, Cardiac stress (adjacent, evidence high)
- Increased, Cardiac stress leads to Heart failure (adjacent, evidence high)

Prototypical stressors: Heavy metals (cadmium, lead, copper, iron, nickel)

Taxa (evidence): fish (high)
Life stages: All life stages (high)
Sex: Unspecific (high)

Background:
This Adverse Outcome Pathway (AOP) was developed as part of an Environmental Protection Agency effort to represent putative AOPs from peer-reviewed literature which were heretofore unrepresented in the AOP-Wiki. The originating work for this AOP was: Brix, K.V., De Boeck, G., Baken, S., and Fort, D.J. 2022. Adverse Outcome Pathways for Chronic Copper Toxicity to Fish and Amphibians. Environmental Toxicology and Chemistry 41(12): 2911-2927. This publication, and the work cited within, were used create and support this AOP and its respective KE and KER pages.
The focus of the originating work was to use an AOP framework to integrate lines of evidence from multiple disciplines based on evolving guidance developed by the Organization for Economic Cooperation and Development (OECD). Brix et al. (2022) provided network analysis focused on mechanisms of action for copper toxicity in aquatic vertebrates through literature searches. Literature searches provided the following mechanisms of copper toxicity: disruption of ion regulation; oxidative stress; effects on liver metabolism; effects on bioenergetics leading to impaired growth and reproduction; effects on sensory systems; effects on amphibian metabolism. These mechanisms were the basis for examining empirical studies for development of key events and key event relationships within an adverse outcome pathway framework. Freshwater organisms are hypertonic (higher ion concentration) compared to the aquatic environment while salt-water organisms are hypotonic (lower ion concentration) compared to the aquatic environment; therefore osmoregulation in freshwater organisms versus salt-water organisms regulate ion concentrations and fluid volumes in opposite directions. Decrease in Sodium/Potassium ATPase activity and the resulting adverse outcome pathway were observed in freshwater vertebrates, primarily fish (Brix et al. 2022).
The authors of AOP 539 focused on disruption of ion regulation as the priority adverse outcome pathway to develop, because of the strength of evidence linking the various key event relationships and the eventual adverse outcome.

Development strategy:
The originating authors conducted a literature search to develop a database of publications categorized by discipline or field of study: toxicology, epidemiology, exposure, and gene-environment interaction. The literature search relied on standard search engines such as Web of Science and Google Scholar, and the search strategy focused on toxicants known to disrupt osmoregulation in organisms. The originating authors reviewed references from individual citations to identify additional studies not captured through the literature search itself. They then included all relevant publications through 2023.
The scope of the aforementioned EPA project was limited to re-representing the AOP(s) as presented in the originating publication. The literature used to support this AOP and its constituent pages began with the originating publication and followed to the primary, secondary, and tertiary works cited therein. KE and KER page creation and re-use was determined using Handbook principles where page re-use was preferred.

Overall assessment:
1. Support for Biological Plausibility of Key Event Relationships: Is there a mechanistic relationship between KEup and KEdown consistent with established biological knowledge?
Key Event Relationship (KER) | Level of Support Strong = Extensive understanding of the KER based on extensive previous documentation and broad acceptance.
Relationship 3287: Decreased Na/K ATPase activity to Decreased, sodium uptake in gills | Strong support. The relationship between decreased Na/K ATPase activity and decreased sodium uptake is broadly accepted and consistently supported among freshwater fish.
Relationship 3288: Decreased, sodium uptake in gills to Decreased, plasma sodium concentration | Strong support. The relationship between decreased sodium uptake and decreased sodium plasma concentration is broadly accepted and consistently supported among freshwater fish.
Relationship 3346: Decreased, plasma sodium concentration to Decreased, blood plasma volume | Strong support. The relationship between decreased sodium plasma concentration and decreased blood plasma volume is broadly accepted and consistently supported among freshwater fish.
Relationship 3347: Decreased, blood plasma volume to Increased, blood viscosity | Strong support. The relationship between increased decreased blood plasma volume and increased blood viscosity is broadly accepted and consistently supported among freshwater fish.
Relationship 3291: Increased, blood viscosity to Increased, Cardiac stress | Strong support. The relationship between increased blood viscosity and increased cardiac stress is broadly accepted and consistently supported among freshwater fish.
Relationship 3292: Increased, Cardiac stress to Heart failure | Strong support. The relationship between increased cardiac stress and heart failure is broadly accepted and consistently supported among freshwater fish.
Overall | Strong support. Extensive understanding of the relationships between events from empirical studies from freshwater fish.

Domain of applicability:
Life Stage: Applies to all life stages after heart formation and gill formation; not specific to any life stage.
Sex: Applies to both males and females; not sex-specific.
Taxonomic: Freshwater true chordates - evidence primarily from fish.

Essentiality of the key events:
2. Essentiality of Key Events: Are downstream KEs and/or the AO prevented if an upstream KE is blocked?
Key Event (KE) | Level of Support Strong = Direct evidence from specifically designed experimental studies illustrating essentiality and direct relationship between key events. Moderate = Indirect evidence from experimental studies inferring essentiality of relationship between key events due to difficulty in directly measuring at least one of key events.
KE 1562 Decreased Na/K ATPase activity | Strong support. Decreased Na/K ATPase activity is linked to decreased sodium uptake. Evidence is available from toxicant, membrane studies examining the flow of molecules across membranes, and flow chamber studies measuring the uptake of ions from a known quantity in a container. Best evidence for essentiality of Na/K ATPase activity is in membrane studies in which inhibition of Na/K ATPase activity leads to decreased sodium uptake, with normal Na/K ATPase activity and sodium uptake maintained in the absence of stressor.
KE 2236 Decreased, sodium uptake in gills | Moderate support. Decreased sodium uptake is linked to decreased sodium plasma concentration. Evidence is available from toxicant, membrane studies examining the flow of molecules across membranes, and flow chamber studies measuring the uptake of ions from a known quantity in a container. Best evidence for essentiality of sodium uptake is in flow chamber studies in which decreased sodium uptake leads to decreased sodium plasma concentrations, with normal sodium uptake and plasma sodium concentration maintained in the absence of stressor.
KE 2237 Decreased, plasma sodium concentration | Moderate support. Decreased sodium plasma concentration is linked to decreased blood plasma volume. Evidence is available from toxicant and other stressor studies. Best evidence for the essentiality of sodium plasma concentrations is in stressor studies in which decrease in sodium concentrations results in decreased blood plasma volume. Sodium is an important blood component, but decreased blood osmolality from decrease of other ions can be expected to cause the same effect.
KE 2261 Decreased, blood plasma volume | Strong support. Decreased blood plasma volume is linked to blood viscosity. Evidence is available from toxicant and other chronic stressor studies. As osmoregulation has fluid volume and solute concentration components, loss of fluid volume or increased blood components such as red blood cells, white blood cells, and blood proteins results in increased blood viscosity. Change in blood vessel diameter can help compensate for decreased blood plasma volume and mitigate potential effects on blood viscosity.
KE 2238 Increased, blood viscosity | Moderate support. Increased blood viscosity is linked to cardiac stress. Evidence is available from toxicant and other stressor studies. Increased blood viscosity results in increased cardiac stress because of increased resistance to flow. Increased blood viscosity is only one factor leading to cardiac stress, which can be induced by inflammation, atherosclerosis, and other events.
KE 2239: Increased, Cardiac stress | Strong support. Increased cardiac stress is linked to heart failure. Evidence is available from physical activity and other chronic stressor studies. Cardiac stress results in increased blood pressure, heart rate, and decreased stroke volume, with increased probability of heart failure.
KE 1535 Heart failure | This is the final event of the AOP.
Overall | Moderate to strong support. Direct evidence from empirical studies from animals for most key events, with more inferential evidence for events occurring in cells and tissues.

Weight of evidence:
3. Empirical Support for Key Event Relationship: Does empirical evidence support that a change in KEup leads to an appropriate change in KEdown?
Key Event Relationship (KER) | Level of Support Strong = Experimental evidence from exposure to toxicant shows consistent change in both events across taxa and study conditions.
Relationship 3287: Decreased Na/K ATPase activity to Decreased, sodium uptake in gills | Strong support. Decreased Na/K ATPase activity leads to decreased sodium uptake from membrane and flow chamber studies, as well as decreases in enzyme activity after exposure to chemical stressors. Decreased Na/K ATPase activity occurred earlier in the time-course of exposure than decreased sodium uptake in gills, and the concentrations that decreased Na/K ATPAse activity were equal to or lower than the concentrations that decreased sodium uptake in gills. Therefore, the data support a causal relationship.
Relationship 3288: Decreased, sodium uptake in gills to Decreased, plasma sodium concentration | Strong support. Decreased sodium uptake leads to decreased sodium plasma concentrations from membrane and flow chamber studies, as well as decreases in sodium plasma concentrations after exposure to chemical stressors. Decreased sodium uptake in gills occurred earlier in the time-course of exposure than decreased plasma sodium concentration, and the concentrations that decreased sodium uptake in gills were equal to or lower than the concentrations that decreased plasma sodium concentration. Therefore, the data support a causal relationship.
Relationship 3346: Decreased, plasma sodium concentration to Decreased, blood plasma volume | Strong support. Decreased sodium plasma concentration leads to decreased blood plasma volume through measurement of ion levels, from toxicant and other stressor studies. Decreased plasma sodium concentration occurred earlier in the time-course of exposure than decreased blood plasma volume, and the concentrations that decreased plasma sodium concentration were equal to or lower than the concentrations that decreased blood plasma volume. Therefore, the data support a causal relationship.
Relationship 3347: Decreased, blood plasma volume to Increased, blood viscosity | Strong support. Decreased blood plasma volume leads to increased blood viscosity due to loss of fluid volume or increased blood components, from toxicant and other stressor studies. Decreased blood plasma volume occurred earlier in the time-course of exposure than increased blood viscosity, and the concentrations that decreased blood plasma volume were equal to or lower than the concentrations that increased blood viscosity. Therefore, the data support a causal relationship.
Relationship 3291: Increased, blood viscosity to Increased, Cardiac stress | Strong support. Increased blood viscosity leads to increased cardiac stress because of increased resistance to flow, from physical activity and other chronic stressor studies. Increased blood viscosity occurred earlier in the time-course of exposure than increased cardiac stress, and the concentrations that increased blood viscosity were equal to or lower than the concentrations that increased cardiac stress. Therefore, the data support a causal relationship.
Relationship 3292: Increased, Cardiac stress to Heart failure | Strong support. Increased cardiac stress leads to heart failure through increased demand resulting in increased blood pressure, heart rate, and decreased stroke volume, from physical activity and other chronic stressor studies. Increased cardiac stress occurred earlier in the time-course of exposure than heart failure, and the concentrations that increased cardiac stress were equal to or lower than the concentrations for heart failure. Therefore, the data support a causal relationship.
Overall | Strong support. Evidence from empirical studies shows consistent change in both events from a variety of animal taxa, with upstream events occurring earlier in the time-course of exposure and at equal or lower concentrations than downstream events, supporting causal relationships.

Known modulating factors:
Modulating Factor (MF) | Influence or Outcome | KER(s) involved
| |

References:
Brix, K.V., De Boeck, G., Baken, S., and Fort, D.J. 2022. Adverse Outcome Pathways for Chronic Copper Toxicity to Fish and Amphibians. Environmental Toxicology and Chemistry 41(12): 2911-2927.